mtACP2, acyl carrier protein 2 (Arabidopsis thaliana)
=====================================================

Lipid-related gene in the LIPID MAPS Proteome Database (LMP009763). Gene ID 842836. UniProt O80800.

Synonyms: mitochondrial acyl carrier protein 2; mtACP2; T8F5.6; T8F5_6
Alternate names: acyl carrier protein 2
Summary: Encodes a member of the mitochondrial acyl carrier protein (ACP) family. As part of the mitochondrial matrix, it is likely to be involved in fatty acid or lipoic acid biogenesis.
Function: Carrier of the growing fatty acid chain in fatty acid biosynthesis (By similarity). May be involved in the synthesis of short and medium chain fatty acids. Accessory and non-catalytic subunit of the mitochondrial membrane respiratory chain NADH dehydrogenase (Complex I), which functions in the transfer of electrons from NADH to the respiratory chain (By similarity). {ECO:0000250}.
Pathway: Lipid metabolism; fatty acid biosynthesis.
Ptm: 4'-phosphopantetheine is transferred from CoA to a specific serine of the apo-ACP-like protein. {ECO:0000305}.
Similarity: Contains 1 acyl carrier domain. {ECO:0000305}.
Subcellular Location: Mitochondrion {ECO:0000250}.
Subunit: Complex I is composed of at least 49 different subunits.
KEGG pathways: Metabolic pathways; Oxidative phosphorylation
GO function: cobalt ion binding (IDA); metal ion binding (IDA)
GO process: fatty acid biosynthetic process (IEA); oxidation-reduction process (IEA)
GO component: mitochondrial matrix (IDA); mitochondrion (IDA); respiratory chain (IEA)
Domains: Acyl carrier protein (ACP); Acyl carrier protein-like; Phosphopantetheine attachment site